Benzo(a)pyrene
Dreissena polymorpha, Comparative Toxicogenomics Database, MeSH D001564

Benzo(a)pyrene results in increased expression of mRNA:
- AHR, CAT, SOD1 (PMID 22844080)

Effects on cell and tissue processes:
- Benzo(a)pyrene results in increased cellular response to DNA damage stimulus, in Gills (PMID 24681118)
